EC 1.14.13.2: 4-hydroxybenzoate 3-monooxygenase (BRENDA) (part 2 of 4)

Protein in Pseudomonas fluorescens: studied in [Howell 1972, Spector 1972a, Spector 1972b, Hosokawa 1966, Steennis 1973, Husain 1978, Drenth 1975, van Berkel 1989, Entsch 1976, van Berkel 1987, Mueller 1979, van Berkel 1984, Schreuder 1988, Salituro 1994, van Berkel 1994, Eppink 1998a, Eppink 1998b, Schreuder 1994, Kudryashova 2008, Van Den Berg 2007a, Van Den Berg 2007b]; pobA (P00438) [Abe 2000, Sun 2021]
Reaction and mechanism in Pseudomonas fluorescens: 4-hydroxybenzoate + NADPH + H+ + O2 = 3,4-dihydroxybenzoate + NADP+ + H2O (bi uni uni uni ping-pong mechanism) [Husain 1978]
Natural substrates and products in Pseudomonas fluorescens: 4-hydroxybenzoate + NADPH + O2 -> ? (inducible enzyme) [Howell 1972, Hosokawa 1966, Steennis 1973]; 4-hydroxybenzoate + NADPH + O2 -> ? (first step in the bacterial metabolism when 4-hydroxybenzoate is used as growth substrate) [Drenth 1975]; 4-hydroxybenzoate + NADPH + O2 -> ? (enzyme catalyzes an intermediate step in the degradation of aromatic compounds in soil microorganisms) [Eppink 1998a]; 4-hydroxybenzoate + NADPH + H+ + O2 -> protocatechuate + NADP+ + H2O [Van Den Berg 2007b]; 4-hydroxybenzoate + NADPH + H+ + O2 => 3,4-dihydroxybenzoate + NADP+ + H2O [Sun 2021]
Substrates and products in Pseudomonas fluorescens: 4-hydroxybenzoate + NADPH + ferricyanide -> protocatechuate + NADP+ + ferrocyanide [Howell 1972]; 4-hydroxybenzoate + NADPH + O2 -> protocatechuate + NADP+ + H2O [Howell 1972, Spector 1972a, Spector 1972b, Hosokawa 1966, Steennis 1973, Husain 1978, Drenth 1975, van Berkel 1989, van Berkel 1987, Mueller 1979, van Berkel 1984, Schreuder 1988, Salituro 1994, van Berkel 1994, Abe 2000, Eppink 1998a, Eppink 1998b, Schreuder 1994, Kudryashova 2008]; 2,4-dihydroxybenzoate + NADPH + O2 -> 2,3,4-trihydroxybenzoate + 2,4,5-trihydroxybenzoate + NADP+ + H2O [Spector 1972a]; 2,4-dihydroxybenzoate + NADPH + O2 -> 2,3,4-trihydroxybenzoate + 2,4,5-trihydroxybenzoate + NADP+ + H2O (slow reaction, formation of at least 3 intermediates, a spectral intermediate that is believed to be an oxygenated form of the enzyme-bound flavin prosthetic group) [Spector 1972b]; 2,4-dihydroxybenzoate + NADPH + O2 -> 2,3,4-trihydroxybenzoate + 2,4,5-trihydroxybenzoate + NADP+ + H2O (1.5% of the activity with 4-hydroxybenzoate) [Hosokawa 1966]; 3-bromo-4-hydroxybenzoate + NADPH + O2 -> ? (3.2% of the activity with 4-hydroxybenzoate) [Hosokawa 1966]; 4-toluate + NADPH + O2 -> ? (0.29% of the activity with 4-hydroxybenzoate) [Hosokawa 1966]; benzene sulfonate + NADPH + O2 -> ? (0.34% of the activity with 4-hydroxybenzoate) [Hosokawa 1966]; under anaerobic conditions, the enzyme can catalyze a reduction of FAD by NADPH provided that 4-hydroxybenzoate is present [Hosokawa 1966]; 2,4-dihydroxybenzoate + NADPH + O2 -> 2,3,4-trihydroxybenzoate + 2,4,5-trihydroxybenzoate + NADP+ + H2O (about 1% of the activity with 4-hydroxybenzoate) [Husain 1978]; 3-Fluoro-4-hydroxybenzoate + NADPH + O2 -> ? (about 1% of the activity with 4-hydroxybenzoate) [Husain 1978]; 4-aminobenzoate + NADPH + O2 -> ? (about 1% of the activity with 4-hydroxybenzoate) [Husain 1978]; 4-mercaptobenzoate + NADPH + O2 -> 4,4'-dithiobisbenzoate + ? (50% of the activity with 4-hydroxybenzoate) [Husain 1978]; 4-hydroxybenzoate + NADPH + O2 -> protocatechuate + NADP+ + H2O (at least three intermediates) [Entsch 1976]; mechanism of oxygen insertion [Entsch 1976]; Arg42 is involved in binding of the 2'-phosphoadenosine moiety of NADPH [Eppink 1998a]; 2,4-dihydroxybenzoate + NADPH + H+ + O2 -> ? + NADP+ + H2O [Van Den Berg 2007b]; development of a colorimetric coupled assay: the glucose-6-phosphate dehydrogenase (G6PD) catalyzes the specific dehydrogenation of glucose-6-phosphate (G-6-P) by consuming the oxidized form of beta-nicotinamide adenine dinucleotide phosphate (NADP+) to generate NADPH. And the formed NADPH initiates the irreversible hydroxylation of p-hydroxybenzoate by p-hydroxybenzoate hydroxylase (PHBH) to generate 3,4-dihydroxybenzoate (DHB), which results in the subsequent in situ generation of a photoresponsive nanozyme of DHB coordinated SrTiO3 (SrTiO3/DHB) nanosheets. The photoresponsive nanozyme has intriguing interfacial charge transfer (ICT) characteristics and thus realizes the efficiently catalytic oxidation of 3,3',5,5'-tetramethylbenzidine (TMB) under light irradiation for signal readout. Optimization and evaluation of the ultrasensitive colorimetric bioassay for versatile targets, overview [Sun 2021]
Cofactors in Pseudomonas fluorescens: FAD (contains 1 mol of FAD per mol of enzyme) [Howell 1972, Husain 1978]; NADPH [Howell 1972, Spector 1972a, Spector 1972b, Steennis 1973, Drenth 1975, van Berkel 1989, Entsch 1976, van Berkel 1987, Mueller 1979, van Berkel 1984, Schreuder 1988, Kudryashova 2008, Van Den Berg 2007b, Sun 2021]; FAD (contains approximately 0.8 mol FAD per mol of enzyme) [Hosokawa 1966]; NADPH (no activity with NADH) [Hosokawa 1966, Husain 1978]; arabinoflavin adenine dinucleotide (like native enzyme the arabinoflavin adenine dinucleotide containing 4-hydroxybenzoate hydroxylase preferentially binds the phenolate form of the substrate. The oxidative part of the catalytic cycle of a FAD-containing 4-hydroxybenzoate hydroxylase differs from the native enzyme. Partial uncoupling of hydroxylation results in the formation of about 0.3 mol of 3,4-dihydroxybenzoate and 0.7 mol of H2O2 per mol of NADPH oxidized) [van Berkel 1994]; FAD (flavin motion in 4-hydroxybenzoate hydroxylase is important for efficient reduction) [van Berkel 1994]; FAD [Schreuder 1994, Van Den Berg 2007a, Van Den Berg 2007b, Sun 2021]
Activators (+) in Pseudomonas fluorescens: 2,4-Dihydroxybenzoate (increases the rate of NADP oxidation by 4-hydroxybenzoate, no hydroxylation during subsequent reoxidation by O2) [Spector 1972a]; 3,4-dihydroxybenzoate (increases the rate of NADP oxidation by 4-hydroxybenzoate, no hydroxylation during subsequent reoxidation by O2) [Spector 1972a]; benzoate (increases the rate of NADP oxidation by 4-hydroxybenzoate, no hydroxylation during subsequent reoxidation by O2) [Spector 1972a]
Inhibitors (-) in Pseudomonas fluorescens: 3,4-dihydroxybenzoate (at high concentration) [Spector 1972a]; 4-Aminobenzoate [Spector 1972a]; 4-Fluorobenzoate (slight) [Spector 1972a]; 4-hydroxybenzaldehyde (slight) [Spector 1972a]; 4-hydroxybenzoate (at high concentrations) [Spector 1972a]; 4-hydroxycinnamate [Spector 1972a]; 6-Hydroxynicotinate (at high concentrations) [Spector 1972a]; benzoate (slight) [Spector 1972a]; salicylate (slight) [Spector 1972a]; 3-hydroxybenzoate (above 1 mM) [Hosokawa 1966]; 4-Aminobenzoate (above 1 mM) [Hosokawa 1966]; 4-Fluorobenzoate (above 1 mM) [Hosokawa 1966]; 4-hydroxybenzoate (above 1 mM) [Hosokawa 1966]; benzoate (above 1 mM) [Hosokawa 1966]; Fe2+ [Hosokawa 1966]; protocatechuate (above 1 mM) [Hosokawa 1966]; salicylate (above 1 mM) [Hosokawa 1966]; Zn2+ (0.2 mM, reversed by 10 mM glutathione) [Hosokawa 1966]; Br- (competitive with respect to NADPH) [Steennis 1973]; Cl- (competitive with respect to NADPH) [Steennis 1973]; CNS- (competitive with respect to NADPH) [Steennis 1973]; F- (competitive with respect to NADPH) [Steennis 1973]; I- (competitive with respect to NADPH) [Steennis 1973]; 4-hydroxybenzoate (mixed-type) [Husain 1978]; Cl- [Husain 1978]; I- [Husain 1978]; one of the five sulfhydryl groups reacts rapidly and specifically with NEM, without inactivation of the enzyme [van Berkel 1984]; PCMB [van Berkel 1984]; multisubunit inhibition by ether derivatives [Salituro 1994]; diethyl dicarbonate (inhibition of wild-type enzyme, no inhibition of mutant enzyme H162R) [Eppink 1998b]
Ki in Pseudomonas fluorescens: 5.9 mM for Cl- [Steennis 1973]; 6 mM for CNS- [Steennis 1973]; 9.7 mM for I- [Steennis 1973]; 65 mM for Br- [Steennis 1973]; 150 mM for F- [Steennis 1973]
KM in Pseudomonas fluorescens: 0.014 mM for 2,4-Dihydroxybenzoate [Spector 1972b]; 0.027 mM for NADP+ (reaction with 2,4-dihydroxybenzoate) [Spector 1972b]; 0.05 mM for O2 (reaction with 2,4-dihydroxybenzoate) [Spector 1972b]; 0.0213 mM for 4-hydroxybenzoate [Hosokawa 1966]; 0.0227 mM for NADPH (reaction with 4-hydroxybenzoate) [Hosokawa 1966]; 0.025 mM for 4-hydroxybenzoate (wild-type enzyme) [Eppink 1998a]; 0.05 mM for NADPH (wild-type enzyme) [Eppink 1998a]; 0.075 mM for 4-hydroxybenzoate (mutant enzyme R42S) [Eppink 1998a]; 0.11 mM for 4-hydroxybenzoate (mutant enzyme R42K) [Eppink 1998a]; Km value for NADPH above 0.5 mM: mutant enzymes R269D, R269T, R269N, R269Y, H162D, H162T, H162S, H162N [Eppink 1998b]; 0.02 mM for 4-hydroxybenzoate (wild-type enzyme) [Eppink 1998b]; 0.03 mM for NADPH (wild-type enzyme) [Eppink 1998b]; 0.03 mM for 4-hydroxybenzoate (mutant enzyme H162R, H162Y, H162K, R269K, R269Y, R269N, R269S and R269T) [Eppink 1998b]; 0.04 mM for 4-hydroxybenzoate (mutant enzyme H162N, H162S, H162T and H162D) [Eppink 1998b]; 0.05 mM for NADPH (mutant enzyme H162R) [Eppink 1998b]; 0.06 mM for 4-hydroxybenzoate (mutant enzyme R269D) [Eppink 1998b]; 0.07 mM for NADPH (mutant enzyme H162Y and R269K) [Eppink 1998b]; 0.2 mM for NADPH (mutant enzyme H162K) [Eppink 1998b]; 0.32 mM for NADPH (mutant enzyme R269S) [Eppink 1998b]; 0.0006 mM for 4-hydroxybenzoate (pH 8, monomeric form) [Kudryashova 2008]; 0.025 mM for NADPH (pH 8, dimeric form) [Kudryashova 2008]; 0.025 mM for 4-hydroxybenzoate (pH 8, dimeric form) [Kudryashova 2008]; 0.052 mM for NADPH (pH 8, monomeric form) [Kudryashova 2008]
kcat in Pseudomonas fluorescens: 36.7 s-1 for 4-hydroxybenzoate [Hosokawa 1966]; 45 s-1 for NADPH (pH 8, monomeric form) [Kudryashova 2008]; 45 s-1 for 4-hydroxybenzoate (pH 8, monomeric form) [Kudryashova 2008]; 63 s-1 for NADPH (pH 8, dimeric form) [Kudryashova 2008]; 63 s-1 for 4-hydroxybenzoate (pH 8, dimeric form) [Kudryashova 2008]
Specific activity in Pseudomonas fluorescens: 47.3 µmol/min/mg [Howell 1972]; 47.5 µmol/min/mg [Husain 1978]; 52.2 µmol/min/mg [Mueller 1979]
Variants in Pseudomonas fluorescens: R42K (low activity results from impaired binding of NADPH) [Eppink 1998a]; R42S (low activity results from impaired binding of NADPH) [Eppink 1998a]; H162D (no reliable turnover rate due to impaired NADPH binding) [Eppink 1998b]; H162K (less efficient than wild-type enzyme due to a clear increase in the apparent Km-value for NADPH) [Eppink 1998b]; H162N (no reliable turnover rate due to impaired NADPH binding) [Eppink 1998b]; H162R (rather efficient enzyme with similar catalytic properties as wild-type enzyme) [Eppink 1998b]; H162S (no reliable turnover rate due to impaired NADPH binding) [Eppink 1998b]; H162T (no reliable turnover rate due to impaired NADPH binding) [Eppink 1998b]; H162Y (rather efficient enzyme with similar catalytic properties as wild-type enzyme) [Eppink 1998b]; R269D (no reliable turnover rate due to impaired NADPH binding) [Eppink 1998b]; R269K (rather efficient enzyme with similar catalytic properties as wild-type enzyme) [Eppink 1998b]; R269N (no reliable turnover rate due to impaired NADPH binding) [Eppink 1998b]; R269S (less efficient than wild-type enzyme due to a clear increase in the apparent Km-value for NADPH) [Eppink 1998b]; R269T (no reliable turnover rate due to impaired NADPH binding) [Eppink 1998b]; R269Y (no reliable turnover rate due to impaired NADPH binding) [Eppink 1998b]; Y222A (mutation makes the lifetime distribution of FAD in the enzyme simpler by removing the ultrafast 10-15 ps lifetime component) [Van Den Berg 2007a]; Y222V (mutation makes the lifetime distribution of FAD in the enzyme simpler by removing the ultrafast 10-15 ps lifetime component) [Van Den Berg 2007a]; Y222A (inactive) [Van Den Berg 2007b]; Y222V (inactive) [Van Den Berg 2007b]
Subunits in Pseudomonas fluorescens: dimer (1 * 43000-45000, SDS-PAGE) [Mueller 1979]; dimer (the monomeric form of PHBH, which is not achieved under conventional conditions, is isolated by entrapment in reverse micelles and by addition of DMSO. The PHBH monomer is catalytically more efficient than the PHBH dimer) [Kudryashova 2008]; monomer (the monomeric form of PHBH, which is not achieved under conventional conditions, is isolated by entrapment in reverse micelles and by addition of DMSO. The PHBH monomer is catalytically more efficient than the PHBH dimer) [Kudryashova 2008]
Molecular weight in Pseudomonas fluorescens: 65000 Da (gel filtration) [Howell 1972, Husain 1978]; 78000 Da (gel filtration) [Hosokawa 1966]; 83600 Da (low speed sedimentation without reaching equilibrium) [Hosokawa 1966]; 76000-82000 Da (gel filtration) [Mueller 1979]; 83000-90000 Da (equilibrium sedimentation) [Mueller 1979]
pH optimum in Pseudomonas fluorescens: 7.5-8.5 [van Berkel 1989]
pH stability in Pseudomonas fluorescens: 6.4-8 (at 0°C or at 25°C, 50 h, stable) [Howell 1972]; 5.5-6.5 (optimal stability) [van Berkel 1989]
Thermal stability in Pseudomonas fluorescens: 25 °C (50 h, stable) [Husain 1978]; 25 °C (pH 6.4-8.0, 50 h, stable) [Husain 1978]; 40 °C (pH 5.5-7.5, stable) [van Berkel 1989]; 60 °C (pH 5.5-6.5, rather stable) [van Berkel 1989]
Stability in Pseudomonas fluorescens: very stable, even in absence of stabilizing agents [Howell 1972]; stable to freezing and thawing [Husain 1978]
Storage in Pseudomonas fluorescens: 4°C, as ammonium sulfate paste, indefinitely stable [Husain 1978]
Crystal structure in Pseudomonas fluorescens: enzyme bound in a crystal is able to convert 4-hydroxybenzoate [Schreuder 1988]; crystals of a arabinoflavin adenine dinucleotide -containing 4-hydroxybenzoate hydroxylase in complex with 4-hydroxybenzoate are obtained using the hanging drop method [van Berkel 1994]; crystal of the enzyme complexed with 4-hydroxybenzoate are obtained using the hanging-drop method [Eppink 1998a]; crystallization of mutant enzymes H162R and R269T by hanging drop vapour diffusion method [Eppink 1998b]; crystal structure of wild-type p-hydroxybenzoate hydroxylase complexed with 4-aminobenzoate, 2,4-dihydroxybenzoate, and 2-hydroxy-4-aminobenzoate and of the Tyr222Ala mutant complexed with 2-hydroxy-4-aminobenzoate [Schreuder 1994]
Cloning in Pseudomonas fluorescens: mutant enzymes R42S and R42K expressed in transformed Escherichia coli TG2 cells [Eppink 1998a]; expressed in Escherichia coli TG2 cells [Van Den Berg 2007b]
Purification in Pseudomonas fluorescens: microheterogeneity of the highly purified enzyme. Different form of enzyme molecules are due to the partial oxidation of Cys116 in the sequence of the enzyme [van Berkel 1987]; recombinat enzyme, cloned in Escherichia coli [van Berkel 1994]
Names used in Pseudomonas fluorescens: p-hydroxybenzoate hydroxylase [Kudryashova 2008, Van Den Berg 2007a, Van Den Berg 2007b, Sun 2021]; PHBH [Van Den Berg 2007a, Van Den Berg 2007b, Sun 2021]

Protein in Corynebacterium glutamicum: studied in [Kwon 2007, Huang 2008]
Natural substrates and products in Corynebacterium glutamicum: 4-hydroxybenzoate + NADPH + O2 -> protocatechuate + NADP+ + H2O (the enzyme prefers NADPH to NADH. 4HBA hydroxylase can be induced by 4HBA, 4-cresol, and 4-hydroxybenzaldehyde) [Huang 2008]
Substrates and products in Corynebacterium glutamicum: 4-hydroxybenzoate + NADH + O2 -> protocatechuate + NAD+ + H2O (the enzyme prefers NADPH to NADH) [Huang 2008]; 4-hydroxybenzoate + NADPH + O2 -> protocatechuate + NADP+ + H2O (the enzyme prefers NADPH to NADH) [Huang 2008]; no hydroxylase activity is observed with 3-hydroxybenzoate, resorcinol, 3-nitrophenol, benzoate, 2,4-dihydroxybenzoate, 4-chlorobenzoate, 4-aminobenzoate, 4-aminophenol, 4-nitrophenol, and 4-dinitrobenzene [Huang 2008]
Cofactors in Corynebacterium glutamicum: NADH (the enzyme prefers NADPH to NADH) [Huang 2008]; NADPH (the enzyme prefers NADPH to NADH) [Huang 2008]
Metals and ions in Corynebacterium glutamicum: metal ions (at 1 mM) Co2+, Ni2+, Mg2+, and Hg2+ shows little influence on hydroxylase activity [Huang 2008]
Activators (+) in Corynebacterium glutamicum: dithiothreitol (4 mM, slightly increases activity) [Huang 2008]; EDTA (5 mM or 20 mM, slightly increases activity) [Huang 2008]
Inhibitors (-) in Corynebacterium glutamicum: Cl- (50 mM, significant inhibition. No inhibition at 5 mM) [Huang 2008]; Cu2+ (1 mM, moderate inhibition) [Huang 2008]; Fe3+ (1 mM, moderate inhibition) [Huang 2008]; Mn2+ (1 mM, moderate inhibition) [Huang 2008]; NEM (0.1 mM, 59% inhibition) [Huang 2008]; Zn2+ (1 mM, moderate inhibition) [Huang 2008]
KM in Corynebacterium glutamicum: 0.008 mM for 4-hydroxybenzoate (pH 8.0, 25°C, mutant enzyme D38Y/T42R) [Huang 2008]; 0.012 mM for 4-hydroxybenzoate (pH 8.0, 25°C, mutant enzyme D38A) [Huang 2008]; 0.014 mM for 4-hydroxybenzoate (pH 8.0, 25°C, mutant enzyme T42R) [Huang 2008]; 0.026 mM for 4-hydroxybenzoate (pH 8.0, 25°C, mutant enzyme D38Y) [Huang 2008]; 0.036 mM for 4-hydroxybenzoate (pH 8.0, 25°C, wild-type enzyme) [Huang 2008]; 0.04 mM for NADPH (pH 8.0, 25°C, mutant enzyme D38A) [Huang 2008]; 0.045 mM for NADPH (pH 8.0, 25°C, mutant enzyme T42R) [Huang 2008]; 0.047 mM for NADPH (pH 8.0, 25°C, mutant enzyme D38Y) [Huang 2008]; 0.084 mM for NADPH (pH 8.0, 25°C, mutant enzyme D38Y/T42R) [Huang 2008]; 0.195 mM for NADPH (pH 8.0, 25°C, wild-type enzyme) [Huang 2008]
kcat in Corynebacterium glutamicum: 2.8 s-1 for 4-hydroxybenzoate (pH 8.0, 25°C, wild-type enzyme) [Huang 2008]; 7.5 s-1 for 4-hydroxybenzoate (pH 8.0, 25°C, mutant enzyme T42R) [Huang 2008]; 7.8 s-1 for NADPH (pH 8.0, 25°C, wild-type enzyme) [Huang 2008]; 12.4 s-1 for NADPH (pH 8.0, 25°C, mutant enzyme T42R) [Huang 2008]; 15.2 s-1 for 4-hydroxybenzoate (pH 8.0, 25°C, mutant enzyme D38A) [Huang 2008]; 18.8 s-1 for NADPH (pH 8.0, 25°C, mutant enzyme D38A) [Huang 2008]; 19.6 s-1 for NADPH (pH 8.0, 25°C, mutant enzyme D38Y) [Huang 2008]; 20.4 s-1 for 4-hydroxybenzoate (pH 8.0, 25°C, mutant enzyme D38Y/T42R) [Huang 2008]; 24.3 s-1 for 4-hydroxybenzoate (pH 8.0, 25°C, mutant enzyme D38Y) [Huang 2008]; 46.4 s-1 for NADPH (pH 8.0, 25°C, mutant enzyme D38Y/T42R) [Huang 2008]
Variants in Corynebacterium glutamicum: D38A (kcat/KM for 4-hydroxybenzoate is 16.8fold higher than wild-type value) [Huang 2008]; D38Y (kcat/KM for 4-hydroxybenzoate is 11.8fold higher than wild-type value) [Huang 2008]; D38Y/T42R (kcat/KM for 4-hydroxybenzoate is 32fold higher than wild-type value) [Huang 2008]; T42R (kcat/KM for 4-hydroxybenzoate is 7.2fold higher than wild-type value) [Huang 2008]
Subunits in Corynebacterium glutamicum: dimer (2 * 45000, SDS-PAGE) [Huang 2008]
Molecular weight in Corynebacterium glutamicum: 45000 Da (2 * 45000, SDS-PAGE) [Huang 2008]; 80000 Da (gel filtration, non-denaturing PAGE) [Huang 2008]
pH optimum in Corynebacterium glutamicum: 8.5 [Huang 2008]
pH range in Corynebacterium glutamicum: 7.5-9 [Huang 2008]
Crystal structure in Corynebacterium glutamicum: hanging-drop vapour diffusion method in the presence of NaH2PO4 and K2HPO4 as precipitants. X-ray diffraction data are collected to a maximum resolution of 2.5 A on a synchrotron beamline. The crystal belongs to the hexagonal space group P6(3)22, with unit-cell parameters a = b = 94.72, c = 359.68 A, gamma = 120°. The asymmetric unit contains two molecules [Kwon 2007]
Names used in Corynebacterium glutamicum: PHBH [Kwon 2007]; 4-hydroxybenzoate hydroxylase [Huang 2008]; 4HBA 3-hydroxylase [Huang 2008]; ncgl1032 [Huang 2008]; pobACg [Huang 2008]

Protein in Comamonas testosteroni: Kh 122-3S [Chen 1997]; studied in [Chen 1998]; mobA (Q6SSJ6) [Chang 2008]
Natural substrates and products in Comamonas testosteroni: 4-hydroxybenzoate + NADPH + O2 -> ? (high degree of homology observed between the enzyme from Comamonas and of Pseudomonas and Acinetobacter indicates the common evolutionary origin of the enzyme in the divergent pathways of 4-hydroxybenzoate among these soil bacteria of different genera) [Chen 1997]
Substrates and products in Comamonas testosteroni: 4-hydroxybenzoate + NADPH + O2 -> protocatechuate + NADP+ + H2O [Chen 1997, Chen 1998]; 2,3-dihydroxybenzoate + NADPH + O2 -> ? + NADP+ + H2O [Chang 2008]; 2,5-dihydroxybenzoate + NADPH + O2 -> ? + NADP+ + H2O [Chang 2008]; 3,4-dihydroxybenzoate + NADPH + O2 -> ? + NADP+ + H2O [Chang 2008]; 3,5-dihydroxybenzoate + NADPH + O2 -> ? + NADP+ + H2O [Chang 2008]; 3-chlorophenol + NADPH + O2 -> ? + NADP+ + H2O [Chang 2008]; 3-hydroxyanthranilate + NADPH + O2 -> ? + NADP+ + H2O [Chang 2008]; 4-chlorophenol + NADPH + O2 -> ? + NADP+ + H2O [Chang 2008]; 4-chlororesorcinol + NADPH + O2 -> ? + NADP+ + H2O [Chang 2008]; 4-nitrophenol + NADPH + O2 -> ? + NADP+ + H2O [Chang 2008]; hydroquinone + NADPH + H+ + O2 -> ? + NADP+ + H2O [Chang 2008]; m-hydroxybenzoate + NADPH + O2 -> protocatechuate + NADP+ + H2O [Chang 2008]; is not capable of hydroxylating benzoate, o-hydroxybenzoate (salicylate), 2,4-dihydroxybenzoate, 2,6-dihydroxybenzoate, 2-chlorophenol, 3-aminophenol, 4-methoxybenzoate, 3-toluate, o-cresol, m-cresol, or p-cresol [Chang 2008]; p-hydroxybenzoate + NADPH + O2 -> ? + NADP+ + H2O (is transformed to a lesser extent than m-hydroxybenzoate) [Chang 2008]
Cofactors in Comamonas testosteroni: NADPH [Chang 2008]
Inhibitors (-) in Comamonas testosteroni: iodoacetamide (reversed by dithiothreitol) [Chen 1998]; N-iodosuccinimide (reversed by dithiothreitol) [Chen 1998]; o-Iodosobenzoate (reversed by dithiothreitol) [Chen 1998]; p-hydroxy-3-iodomethylbenzoate (1 mM, irreversible crosslinking to the substrate binding site) [Chen 1998]
Variants in Comamonas testosteroni: A16T/S394P/D416A (low ability to hydroxylate 3-aminophenol) [Chang 2008]; A400G (transforms 3-aminophenol with efficiency almost like mutant A400G/K429R) [Chang 2008]; A400G/K429R (among mutants, highest enzymatic activity to hydroxylate 3-aminophenol) [Chang 2008]; H135P (alters the enzyme's substrate specificity) [Chang 2008]; H135P (low ability to hydroxylate 3-aminophenol) [Chang 2008]; H135P/I217L/Y304H (low ability to hydroxylate 3-aminophenol) [Chang 2008]; K326I (lacks the ability to transform phenol to catechol as the wild-type) [Chang 2008]; K429R (can not transform 3-aminophenol at all) [Chang 2008]; N102T/I259S/V399M (low ability to hydroxylate 3-aminophenol) [Chang 2008]; N227H (is not able to transform 3-aminophenol) [Chang 2008]; N227H/D416A (almost has the same transformation efficiency as mutant N227H/Q292R/D416A) [Chang 2008]; N227H/Q292R/D416A (among mutants, highest enzymatic activity to hydroxylate 3-aminophenol) [Chang 2008]; Q292R (is not able to transform 3-aminophenol) [Chang 2008]; R152L/F364V (low ability to hydroxylate 3-aminophenol) [Chang 2008]; V257A (mutation enables the mutant to transform phenol to catechol, also has enhanced ability to transform resorcinol, hydroquinone, p-hydroxybenzoate, 2,5-dihydroxybenzoate, 3,4-dihydroxybenzoate, 3-chlorophenol, 4-chlorophenol, 4-chlororesorcinol, and 4-nitrophenol, thus broadens the substrate range. Is not capable of hydroxylating benzoate, o-hydroxybenzoate (salicylate), 2,4-dihydroxybenzoate, 2,6-dihydroxybenzoate, 2-chlorophenol, 3-aminophenol, 4-methoxybenzoate, 3-toluate, o-cresol, m-cresol, or p-cresol as the wild-type) [Chang 2008]
Subunits in Comamonas testosteroni: x * 71000, SDS-PAGE [Chen 1998]
Molecular weight in Comamonas testosteroni: 71000 Da (x * 71000, SDS-PAGE) [Chen 1998]
Cloning in Comamonas testosteroni: mobA gene from pSEB2 cloned into pZR80. Random mutations introduced into the mobA gene and cloned into pCR2.1-TOPO and transformed into Escherichia coli Top10 [Chang 2008]
Names used in Comamonas testosteroni: m-hydroxybenzoate hydroxylase [Chang 2008]; MobA [Chang 2008]

Protein in Pseudomonas sp.: CBS3 [Seibold 1996]; studied in [Chen 1997, Deveryshetty 2007, Cui 2007a, Cui 2007b]
Natural substrates and products in Pseudomonas sp.: 4-hydroxybenzoate + NADPH + O2 -> ? (high degree of homology observed between the enzyme from Comamonas and of Pseudomonas and Acinetobacter indicates the common evolutionary origin of the enzyme in the divergent pathways of 4-hydroxybenzoate among these soil bacteria of different genera) [Chen 1997]; 4-hydroxybenzoate + NADPH + O2 -> protocatechuate + NADP+ + H2O (enzyme is induced by 4-hydroxybenzoate) [Deveryshetty 2007]; 4-hydroxybenzoate + NADPH + H+ + O2 => protocatechuate + NADP+ + H2O [Cui 2007b]
Substrates and products in Pseudomonas sp.: 2,4-dihydroxybenzoate + NADPH + O2 -> 2,3,4-trihydroxybenzoate + 2,4,5-trihydroxybenzoate + NADP+ + H2O (8% of the activity with 4-hydroxybenzoate) [Seibold 1996]; 2-chloro-4-hydroxybenzoate + NADH + O2 -> ? (40% of the activity with 4-hydroxybenzoate) [Seibold 1996]; 2-fluoro-4-hydroxybenzoate + NADH + O2 -> ? (50% of the activity with 4-hydroxybenzoate) [Seibold 1996]; 4-hydroxybenzoate + NADH + O2 -> protocatechuate + NAD+ + H2O [Seibold 1996]; 4-hydroxybenzoate + NADPH + O2 -> protocatechuate + NADP+ + H2O [Seibold 1996, Chen 1997, Deveryshetty 2007]
Cofactors in Pseudomonas sp.: FAD (Km: 150 nM) [Seibold 1996]; helix H2 is involved in determining the coenzyme specificity [Seibold 1996]; NADH (activity with NADH is higher than activity with NADPH) [Seibold 1996]; NADPH [Deveryshetty 2007, Cui 2007b]
Inhibitors (-) in Pseudomonas sp.: Cl- (competitive with respect to NADH) [Seibold 1996]
Ki in Pseudomonas sp.: 50 mM for Cl- [Seibold 1996]
KM in Pseudomonas sp.: 0.075 mM for 4-hydroxybenzoate (35°C) [Seibold 1996]; 0.08 mM for NADH (25°C) [Seibold 1996]; 0.12 mM for NADH (35°C) [Seibold 1996]; 0.14 mM for NADPH (25°C) [Seibold 1996]; 0.16 mM for NADPH (35°C) [Seibold 1996]; 0.18 mM for NADH (45°C) [Seibold 1996]; 0.2 mM for NADPH (at 45°C) [Seibold 1996]
kcat in Pseudomonas sp.: 6.6 s-1 for NADPH (25°C) [Seibold 1996]; 6.8 s-1 for NADH (25°C) [Seibold 1996]; 7.4 s-1 for 4-hydroxybenzoate (35°C) [Seibold 1996]; 8.6 s-1 for NADPH (35°C) [Seibold 1996]; 11.6 s-1 for NADH (35°C) [Seibold 1996]; 13.3 s-1 for NADPH (45°C) [Seibold 1996]; 16.9 s-1 for NADH (45°C) [Seibold 1996]
Subunits in Pseudomonas sp.: dimer (2 * 44000, SDS-PAGE) [Seibold 1996]; dimer (2 * 43632, calculation from nucleotide sequence) [Seibold 1996]
Molecular weight in Pseudomonas sp.: 43632 Da (2 * 43632, calculation from nucleotide sequence) [Seibold 1996]; 44000 Da (2 * 44000, SDS-PAGE) [Seibold 1996]; 90000 Da (gel filtration) [Seibold 1996]
pH optimum in Pseudomonas sp.: 8 [Seibold 1996]
Temperature optimum in Pseudomonas sp.: 45 °C [Seibold 1996]
Application in Pseudomonas sp.: analysis (a bienzyme-based Clark electrode is developed for the interference-free determination of L-glutamate. This sensor is based on the specific dehydrogenation by L-glutamate dehydrogenase (EC 1.4.1.3) in combination with p-hydroxybenzoate hydroxylase (EC 1.14.13.2). The enzymes are entrapped by a poly(carbamoyl) sulfonate hydrogel on a Teflon membrane) [Cui 2007a]
Names used in Pseudomonas sp.: 4-hydroxybenzoate 3-hydroxylase [Deveryshetty 2007]; HBH [Cui 2007a, Cui 2007b]; p-hydroxybenzoate hydroxylase [Cui 2007a, Cui 2007b]

References:
[Howell 1972] Howell, L.G.; Spector, T.; Massey, V. Purification and properties of p-hydroxybenzoate hydroxylase from Pseudomonas fluorescens (1972), J. Biol. Chem., 247, 4340-4350.
[Spector 1972a] Spector, T.; Massey, V. Studies on the effector specificity of p-hydroxybenzoate hydroxylase from Pseudomonas fluorescens (1972), J. Biol. Chem., 247, 4679-4687.
[Spector 1972b] Spector, T.; Massey, V. p-Hydroxybenzoate hydroxylase from Pseudomonas fluorescens. Evidence for an oxygenated flavin intermediate (1972), J. Biol. Chem., 247, 5632-5636.
[Hosokawa 1966] Hosokawa, K.; Stanier, R.Y. Crystallization and properties of p-hydroxybenzoate hydroxylase from Pseudomonas putida (1966), J. Biol. Chem., 241, 2453-2460.
[Steennis 1973] Steennis, P.J.; Cordes, M.M.; Hilkens, J.G.H.; Mueller, F. On the interaction of para-hydroxybenzoate hydroxylase from Pseudomonas fluorescens with halogen ions (1973), FEBS Lett., 36, 177-180.
[Husain 1978] Husain, M.; Schopfer, L.M.; Massey, V. p-Hydroxybenzoate hydroxylase and melilotate hydroxylase (1978), Methods Enzymol., 53, 543-558.
[Drenth 1975] Drenth, J.; Hol, W.G.J.; Wierenga, R.K. Crystallization and preliminary x-ray investigation of p-hydroxybenzoate hydroxylase from Pseudomonas fluorescens (1975), J. Biol. Chem., 250, 5268-5269.
[van Berkel 1989] van Berkel, W.J.H.; Mueller, F. The temperature and pH dependence of some properties of p-hydroxybenzoate hydroxylase from Pseudomonas fluorescens (1989), Eur. J. Biochem., 179, 307-314.
[Entsch 1976] Entsch, B.; Ballou, D.P.; Massey, V. Flavin-oxygen derivatives involved in hydroxylation by p-hydroxybenzoate hydroxylase (1976), J. Biol. Chem., 251, 2550-2563.
[van Berkel 1987] van Berkel, W.J.H.; Mueller, F. The elucidation of the microheterogeneity of highly purified p-hydroxybenzoate hydroxylase from Pseudomonas fluorescens by various biochemical techniques (1987), Eur. J. Biochem., 167, 35-46.
[Mueller 1979] Mueller, F.; Voordouw, G.; van Berkel, W.J.H.; Steennis, P.J.; Visser, S.; van Rooijen, P.J. A study of p-hydroxybenzoate hydroxylase from Pseudomonas fluorescens. Improved purification, relative molecular mass, and amino acid composition (1979), Eur. J. Biochem., 101, 235-244.
[van Berkel 1984] van Berkel, W.J.H.; Weijer, W.J.; Mueller, F.; Jekel, P.A.; Beintema, J.J. Chemical modification of sulfhydryl groups in p-hydroxybenzoate hydroxylase from Pseudomonas fluorescens. Involvement in catalysis and assignment in the sequence (1984), Eur. J. Biochem., 145, 245-256.
[Schreuder 1988] Schreuder, H.A.; van der Laan, J.M.; Hol, W.G.J.; Drenth, J. Crystal structure of p-hydroxybenzoate hydroxylase complexed with its reaction product 3,4-dihydroxybenzoate (1988), J. Mol. Biol., 199, 637-648.
[Salituro 1994] Salituro, F.G.; Demeter, D.A.; Weintraub, H.J.R.; Lippert, B.J.; Resvick, R.J.; McDonald, I.A. Multisubstrate inhibition of 4-hydroxybenzoate 3-monooxygenase (1994), J. Med. Chem., 37, 4076-4078.
[van Berkel 1994] van Berkel, W.J.H.; Eppink, M.H.M.; Schreuder, H.A. Crystal structure of p-hydroxybenzoate hydroxylase reconstituted with the modified FAD present in alcohol oxidase from methylotrophic yeasts: evidence for an arabinoflavin (1994), Protein Sci., 3, 2245-2253.
[Abe 2000] Abe, I.; Kashiwagi, K.; Noguchi, H. Antioxidative galloyl esters as enzyme inhibitors of p-hydroxybenzoate hydroxylase (2000), FEBS Lett., 483, 131-134.
[Eppink 1998a] Eppink, M.H.M.; Schreuder, H.A.; Van Berkel, W.J.H. Lys42 and Ser42 variants of p-hydroxybenzoate hydroxylase from Pseudomonas fluorescens reveal that Arg42 is essential for NADPH binding (1998), Eur. J. Biochem., 253, 194-201.
[Seibold 1996] Seibold, B.; Matthes, M.; Eppink, M.H.M.; Lingens, F.; Van Berkel, W.J.H.; Mueller, R. 4-Hydroxybenzoate hydroxylase from Pseudomonas sp. CBS3. Purification, characterization, gene cloning, sequence analysis and assignment of structural features determining the coenzyme specificity (1996), Eur. J. Biochem., 239, 469-478.
[Eppink 1998b] Eppink, M.H.M.; Schreuder, H.A.; Van Berkel, W.J.H. Interdomain binding of NADPH in p-hydroxybenzoate hydroxylase as suggested by kinetic, crystallographic and modeling studies of histidine 162 and arginine 269 variants (1998), J. Biol. Chem., 273, 21031-21039.
[Chen 1997] Chen, R.; Scott, R.Jr.; Tsugita, A.; Hosokawa, K. Purification and characterization of p-hydroxybenzoate 3-hydroxylase from Comamonas testosteroni (1997), Res. Commun. Biochem. Cell Mol. Biol., 1, 51-60.
[Chen 1998] Chen, R.; Oki, H.; Scott, R.P.; Yamaguchi, H.; Kusunoki, M.; Matsuura, Y.; Chaen, H.; Tsugita, A.; Hosokawa, K. Crystallization and further characterization of meta-hydroxybenzoate 4-hydroxylase from Comamonas testosteroni (1998), Res. Commun. Biochem. Cell Mol. Biol., 2, 253-274.
[Schreuder 1994] Schreuder, H.A.; Mattevi, A.; Obmolova, G.; Kalk, K.H.; Hol, W.G.J.; van der Bolt, F.J.T.; van Berkel, W.J.H. Crystal structures of wild-type p-hydroxybenzoate hydroxylase complexed with 4-aminobenzoate, 2,4-dihydroxybenzoate, and 2-hydroxy-4-aminobenzoate and of the Tyr222Ala mutant complexed with 2-hydroxy-4-aminobenzoate. Evidence for a proton channel and a new binding mode of the flavin ring (1994), Biochemistry, 33, 10161-10170.
[Kwon 2007] Kwon, S.Y.; Kang, B.S.; Kim, G.H.; Kim, K.J. Expression, purification, crystallization and initial crystallographic characterization of the p-hydroxybenzoate hydroxylase from Corynebacterium glutamicum (2007), Acta Crystallogr. Sect. F, F63, 944-946.
[Huang 2008] Huang, Y.; Zhao, K.X.; Shen, X.H.; Jiang, C.Y.; Liu, S.J. Genetic and biochemical characterization of a 4-hydroxybenzoate hydroxylase from Corynebacterium glutamicum (2008), Appl. Microbiol. Biotechnol., 78, 75-83.
[Chang 2008] Chang, H.K.; Zylstra, G.J. Examination and expansion of the substrate range of m-hydroxybenzoate hydroxylase (2008), Biochem. Biophys. Res. Commun., 371, 149-153.
[Kudryashova 2008] Kudryashova, E.V.; Visser, A.J.; van Berkel, W.J. Monomer formation and function of p-hydroxybenzoate hydroxylase in reverse micelles and in dimethylsulfoxide/water mixtures (2008), Chembiochem, 9, 413-419.
[Deveryshetty 2007] Deveryshetty, J.; Suvekbala, V.; Varadamshetty, G.; Phale, P.S. Metabolism of 2-, 3- and 4-hydroxybenzoates by soil isolates Alcaligenes sp. strain PPH and Pseudomonas sp. strain PPD (2007), FEMS Microbiol. Lett., 268, 59-66.
[Van Den Berg 2007a] Van Den Berg, P.A.; Grever, K.; Van Hoek, A.; Van Berkel, W.J.; Visser, A.J. Time-resolved fluorescence analysis of the mobile flavin cofactor in p-hydroxybenzoate hydroxylase (2007), J. Chem. Sci., 119, 123-133.
[Cui 2007a] Cui, Y.; Barford, J.P.; Renneberg, R. Development of an L-glutamate biosensor using the coimmobilization of L-glutamate dehydrogenase and p-hydroxybenzoate hydroxylase on a Clark-type electrode (2007), Sens. Actuators B Chem., B127, 358-361.
[Van Den Berg 2007b] Van Den Berg, P.A.; Grever, K.; Van Hoek, A.; Van Berkel, W.J.; Visser, A.J. Time-resolved fluorescence analysis of the mobile flavin cofactor in p-hydroxybenzoate hydroxylase (2007), J. Chem. Sci., 119, 123-133 .
[Cui 2007b] Cui, Y.; Barford, J.P.; Renneberg, R. Development of an L-glutamate biosensor using the coimmobilization of L-glutamate dehydrogenase and p-hydroxybenzoate hydroxylase on a Clark-type electrode (2007), Sens. Actuators B Chem., B127, 358-361 .
[Sun 2021] Sun, D.; Liu, T.; Dong, Y.; Liu, Q.; Wu, X.; Wang, G. Coupling p-hydroxybenzoate hydroxylase with the photoresponsive nanozyme for universal dehydrogenase-based bioassays (2021), Sens. Actuators B Chem., 327, 128859 .